Ligand: BMS-536924
Type: synthetic organic

Targets:
1. CYP3A4 [CYP3A4] (inhibitor, inhibition; pIC50 6.3; human; PMID 16134929)
2. Insulin-like growth factor I receptor [IGF1R] (inhibitor, inhibition; pIC50 7.0; human; PMID 16134929)
3. Insulin receptor [INSR] (inhibitor, inhibition; pIC50 7.1; human; PMID 16134929)